Reaction: D-glyceraldehyde 3-phosphate + pyruvate = 5-(2-hydroxyethyl)-4-methylthiazole
Not balanced or not checked.
Compounds:
- D-glyceraldehyde 3-phosphate (MNXM1372045; chebi:59776), C3H5O6P, charge -2, SMILES O=C[C@H](O)COP(=O)([O-])[O-]
- pyruvate (MNXM23; chebi:15361), C3H3O3, charge -1, SMILES CC(=O)C(=O)[O-]
- 5-(2-hydroxyethyl)-4-methylthiazole (MNXM962; chebi:17957), C6H9NOS, charge 0, SMILES CC1=C(CCO)SC=N1

The same reaction in each source database:
- KEGG: D-Glyceraldehyde 3-phosphate + Pyruvate <=> 5-(2-Hydroxyethyl)-4-methylthiazole
- ModelSEED: Pyruvate + Glyceraldehyde3-phosphate = 4-Methyl-5--2-hydroxyethyl-thiazole

Names: R02721

Source identifiers: KEGG R02721, ModelSEED rxn01963
MetaNetX MNXR107691
